EC 2.4.2.3: uridine phosphorylase (BRENDA) (part 3 of 4)
Reaction: uridine + phosphate = Uracil + alpha-D-ribose 1-phosphate

Lashkov, A.A.; Gabdulkhakov, A.G.; Prokofev, I.I.; Seregina, T.A.; Sotnichenko, S.E.; Lyashenko, A.V.; Shtil, A.A.; Mironov, A.S.; Betzel, C.; Mikhailov, A.M. Expression, purification, crystallization and preliminary X-ray structure analysis of Vibrio cholerae uridine phosphorylase in complex with thymidine (2012), Acta Crystallogr. Sect. F, 68, 1394-1397.
Organisms: Vibrio cholerae
Protein: udp (Q9K4U1)
Subunits: x * 27500, calculated, x * 28000, SDS-PAGE
Molecular weight: 27500 Da (x * 27500, calculated, x * 28000, SDS-PAGE); 28000 Da (x * 27500, calculated, x * 28000, SDS-PAGE)
Crystal structure: in complex with thymidine, crystals diffrat to 2.1 A resolution, space group P21
Cloning: expression in Escherichia coli
Names used: udp

Silva, R.G.; Schramm, V.L. Uridine phosphorylase from Trypanosoma cruzi: kinetic and chemical mechanisms (2011), Biochemistry, 50, 9158-9166.
Organisms: Trypanosoma cruzi
Reaction and mechanism: uridine + phosphate = uracil + alpha-D-ribose 1-phosphate (steady-state random kinetic mechanism. Reaction follows an ANDN/SN2 mechanism where chemistry contributes significantly to the overall rate-limiting step of the reaction. No kinetically significant proton transfer step is involved at the transition state. Proton transfer to neutralize the leaving group is not part of transition state formation, consistent with an enzyme-stabilized anionic uracil as the leaving group. Kinetic analysis as a function of pH indicates one protonated group essential for catalysis and for substrate binding)
Substrates and products: uridine + phosphate -> uracil + alpha-D-ribose 1-phosphate
Inhibitors (-): alpha-D-ribose 1-phosphate (product inhibition, noncompetitive with respect to uridine and phosphate); Uracil (product inhibition, oncompetitive with respect to uridine and phosphate)

Silva, R.G.; Kipp, D.R.; Schramm, V.L. Constrained bonding environment in the Michaelis complex of Trypanosoma cruzi uridine phosphorylase (2012), Biochemistry, 51, 6715-6717.
Organisms: Trypanosoma cruzi
Reaction and mechanism: uridine + phosphate = uracil + alpha-D-ribose 1-phosphate (binding isotope effects indicate ground-state stabilization in the Michaelis complex, such as bonding environment, ribosyl pucker, and natural bond orbital charges)

Zhu, S.; Ren, L.; Wang, J.; Zheng, G.; Tang, P. Two-step efficient synthesis of 5-methyluridine via two thermostable nucleoside phosphorylase from Aeropyrum pernix (2012), Bioorg. Med. Chem. Lett., 22, 2102-2104.
Organisms: Aeropyrum pernix
Protein: udp (Q9YA34)
Cloning: expression in Escherichia coli
Application: synthesis (two-step efficient synthesis of 5-methyluridine, a intermediate in the synthesis of anti-AIDS drug such as stavudine and zidovudine)

Lashkov, A.; Zhukhlistova, N.; Sotnichenko, S.; Gabdulkhakov, A.; Mikhailov, A. Structural basis for the mechanism of inhibition of uridine phosphorylase from Salmonella typhimurium (2010), Crystallogr. Rep., 55, 41-57.
Organisms: Salmonella enterica subsp. enterica serovar Typhimurium
Protein: udp (P0A1F6)
Crystal structure: in complex with with the inhibitor 2,2'-anhydrouridine, the substrate phosphate, and with both the inhibitor 2,2'-anhydrouridine and the substrate phosphate, to 2.38, 1.5 and 1.75 A resolution, respectively. The presence of the phosphate ion in the phosphate-binding site substantially changes the orientations of the side chains of the amino-acid residues Arg30, Arg91, and Arg48 coordinated to this ion. The highly flexible loop L9 is unstable
Cloning: expression in Escherichia coli

Cui, H.; Ruda, G.F.; Carrero-Lerida, J.; Ruiz-Perez, L.M.; Gilbert, I.H.; Gonzalez-Pacanowska, D. Exploring new inhibitors of Plasmodium falciparum purine nucleoside phosphorylase (2010), Eur. J. Med. Chem., 45, 5140-5149.
Organisms: Plasmodium falciparum
Protein: PNP (Q8I3X4)
Substrates and products: inosine + phosphate -> hypoxanthine + alpha-D-ribose 1-phosphate; uridine + phosphate -> uracil + alpha-D-ribose 1-phosphate
Inhibitors (-): 1-((2-pyrrolidine-1-yl)ethyl)uracil inhibits both enzymic activity and growth of Plasmodium falciparum Plasmodium falciparum; 3-((2-pyrrolidine-1-yl)ethyl)uracil inhibits both enzymic activity and growth of Plasmodium falciparum Plasmodium falciparum
Crystal structure: modeling of the inhibitors 1-((2-pyrrolidine-1-yl)ethyl)uracil and 3-((2-pyrrolidine-1-yl)ethyl)uracil into the active site of the protein, PDB entry 1NW4, by superposition of the uracil ring and the purine ring of Immucillin-H. Both compounds can fit adequately in the active site. In both cases the uracil base is predicted to be oriented in the nucleoside binding pocket by a pi-stacking similar to the purine base of Immucillin-H. The N1 of the uracil base in 1-((2-pyrrolidine-1-yl)ethyl)uracil and the N3 of the uracil base in 3-((2-pyrrolidine-1-yl)ethyl)uracil roughly superimpose with the C4 of Immucillin-H
KM (mM): 0.005 Inosine pH 7.5, 25°C; 0.085 uridine pH 7.5, 25°C
Ki (mM): 0.006 3-((2-pyrrolidine-1-yl)ethyl)uracil pH 7.5, 25°C; 0.027 1-((2-pyrrolidine-1-yl)ethyl)uracil pH 7.5, 25°C
kcat/KM (1/mM/s): 0.306 uridine pH 7.5, 25°C; 74 Inosine pH 7.5, 25°C

Visser, D.; Hennessy, F.; Rashamuse, J.; Pletschke, B.; Brady, D. Stabilization of Escherichia coli uridine phosphorylase by evolution and immobilization (2011), J. Mol. Catal. B, 68, 279-285.
Organisms: Escherichia coli
Variants: evolvement of a mutant enzyme UPL8 by iterative saturation mutagenesis. Compared to the wild type enzyme, which has a temperature optimum of 40°C and a half-life of 9.89 h at 60°C, the selected mutant has a temperature optimum of 60°C and a half-life of 17.3 h at 60°C. Self-immobilization of the native enzyme as a Spherezyme shows a 3.3fold increase in thermostability while immobilized mutant enzyme shows a 4.4fold increase in thermostability
pH optimum: 7
pH range: 5.6-8.4 (mutant UPL8, more than 60% of maximum activity within); 6-8.2 (wild-type, more than 60% of maximum activity within)
Temperature optimum: 40 °C (wild-type); 60 °C (mutant UPL8)
Thermal stability: 75 °C (1 h, 3.7% residual activity for wild-type, 80.2% residual activity for mutant UPL8)
Application: synthesis (evolvement of a mutant enzyme by iterative saturation mutagenesis. Compared to the wild type enzyme, which has a temperature optimum of 40°C and a half-life of 9.89 h at 60°C, the selected mutant has a temperature optimum of 60°C and a half-life of 17.3 h at 60°C. Self-immobilization of the native enzyme as a Spherezyme shows a 3.3fold increase in thermostability while immobilized mutant enzyme shows a 4.4fold increase in thermostability. Combining the enzyme with the purine nucleoside phosphorylase from Bacillus halodurans allows for synthesis of 5-methyluridine (a pharmaceutical intermediate) from guanosine and thymine in a one-pot transglycosylation reaction. Replacing the wild type uridine phosphorylase with the mutant allows for an increase in reaction temperature to 65°C and increased the reaction productivity from 10 to 31 g per l and h)

Roosild, T.P.; Castronovo, S.; Villoso, A.; Ziemba, A.; Pizzorno, G. A novel structural mechanism for redox regulation of uridine phosphorylase 2 activity (2011), J. Struct. Biol., 176, 229-237.
Organisms: Homo sapiens
Protein: UPP2 (O95045)
Crystal structure: two crystallographic structures of human isoform UPP2 in distinctly active and inactive conformations, to 2.0 and 1.54 A resolution, respectively. The structures reveal that a conditional intramolecular disulfide bridge can form within the protein that dislocates critical phosphate-coordinating arginine residue R100 away from the active site, disabling the enzyme. The state of the disulfide bridge has further structural consequences for one face of the enzyme that suggest UPP2 may have additional functions in sensing and initiating cellular responses to oxidative stress
Names used: UPP2

Roosild, T.; Castronovo, S. Active site conformational dynamics in human uridine phosphorylase 1 (2010), PLoS ONE, 5, e12741.
Organisms: Homo sapiens
Protein: UPP1 (Q16831)
Crystal structure: in complex with 5-fluorouridine, to 2.3 A resolution. The dimeric enzyme is capable of a large hinge motion between its two domains, facilitating ligand exchange and explaining observed cooperativity between the two active sites in binding phosphate-bearing substrates. A loop toward the back end of the uracil binding pocket flexibly adjusts to the varying chemistry of different compounds through an induced-fit association mechanism
Names used: UPP1

Zhu, S.; Song, D.; Gong, C.; Tang, P.; Li, X.; Wang, J.; Zheng, G. Biosynthesis of nucleoside analogues via thermostable nucleoside phosphorylase (2013), Appl. Microbiol. Biotechnol., 97, 6769-6778.
Organisms: Aeropyrum pernix, Aeropyrum pernix DSM 11879
Protein: udp (Q9YA34) [Aeropyrum pernix, Aeropyrum pernix DSM 11879]
Substrates and products: 5-methyluridine + phosphate -> 5-methyluracil + alpha-D-ribose 1-phosphate (92% compared to the activity with uridine) [Aeropyrum pernix, Aeropyrum pernix DSM 11879]; deoxyuridine + phosphate -> uracil + deoxy-D-ribose 1-phosphate (66% compared to the activity with uridine) [Aeropyrum pernix, Aeropyrum pernix DSM 11879]; thymidine + phosphate -> thymine + 2-deoxy-alpha-D-ribose 1-phosphate (60% compared to the activity with uridine) [Aeropyrum pernix, Aeropyrum pernix DSM 11879]; uridine + phosphate -> uracil + alpha-D-ribose 1-phosphate (the optimal substrate for the enzyme is uridine. It shows no activity for 5-fluorouridine, cytidine, or 2-deoxycytidine) [Aeropyrum pernix, Aeropyrum pernix DSM 11879]
KM: 0.248 mM for 5-methyluridine (pH 7.0, 90°C) [Aeropyrum pernix]; 0.615 mM for uridine (pH 7.0, 90°C) [Aeropyrum pernix]
kcat: 56 s-1 for 5-methyluridine (pH 7.0, 90°C) [Aeropyrum pernix]; 150 s-1 for uridine (pH 7.0, 90°C) [Aeropyrum pernix]
kcat/KM: 230 mM-1 s-1 for 5-methyluridine (pH 7.0, 90°C) [Aeropyrum pernix]; 240 mM-1 s-1 for uridine (pH 7.0, 90°C) [Aeropyrum pernix]
Subunits: hexamer (6 * 30200, calculated from sequence) [Aeropyrum pernix]
Molecular weight: 30200 Da (6 * 30200, calculated from sequence) [Aeropyrum pernix]; 185300 Da (gel filtration) [Aeropyrum pernix]
pH optimum: 9 [Aeropyrum pernix]
Temperature optimum: 90 °C [Aeropyrum pernix]
pH stability: 3-9 (pH stability ranging from pH 3.0 to pH 9.0) [Aeropyrum pernix]
Thermal stability: 90 °C (after incubation for 60 min at 90 °C, the enzyme remains 100% active) [Aeropyrum pernix]
Cloning: expression in Escherichia coli, the native apUP protein without fusion tags is actively expressed, and about 50% of the protein is found in the soluble fraction of the cell lysate [Aeropyrum pernix]
Application: synthesis (the enzyme is a valuable industrial biocatalysts for high-temperature reactions that produce nucleoside drugs in high yields) [Aeropyrum pernix]
Names used: apUP [Aeropyrum pernix]

Safonova, T.N.; Mikhailov, S.N.; Veiko, V.P.; Mordkovich, N.N.; Manuvera, V.A.; Alekseev, C.S.; Kovalchuk, M.V.; Popov, V.O.; Polyakov, K.M. High-syn conformation of uridine and asymmetry of the hexameric molecule revealed in the high-resolution structures of Shewanella oneidensis MR-1 uridine phosphorylase in the free form and in complex with uridine (2014), Acta Crystallogr. Sect. D, 70, 3310-3319.
Organisms: Shewanella oneidensis, Shewanella oneidensis MR-1 / ATCC 700550
Protein: C7EWM3 [Shewanella oneidensis, Shewanella oneidensis MR-1 / ATCC 700550]
Natural substrates and products: uridine + phosphate -> uracil + alpha-D-ribose 1-phosphate [Shewanella oneidensis, Shewanella oneidensis MR-1 / ATCC 700550]
Subunits: homohexamer (6 * 27000, SDS-PAGE) [Shewanella oneidensis]
Molecular weight: 27000 Da (6 * 27000, SDS-PAGE) [Shewanella oneidensis]
Crystal structure: free enzyme and in complex with uridine, hanging drop vapor diffusion method, using 0.75 M ammonium sulfate, 0.075 M bis-Tris pH 5.5, 0.75% (w/v) PEG 3350, and 25% (v/v) glycerol [Shewanella oneidensis]

Safonova, T.N.; Mordkovich, N.N.; Veiko, V.P.; Okorokova, N.A.; Manuvera, V.A.; Dorovatovskii, P.V.; Popov, V.O.; Polyakov, K.M. Concerted action of two subunits of the functional dimer of Shewanella oneidensis MR-1 uridine phosphorylase derived from a comparison of the C212S mutant and the wild-type enzyme (2016), Acta Crystallogr. Sect. D, 72, 203-210.
Organisms: Shewanella oneidensis, Shewanella oneidensis MR-1 / ATCC 700550
Protein: C7EWM3 [Shewanella oneidensis, Shewanella oneidensis MR-1 / ATCC 700550]
Natural substrates and products: uridine + phosphate -> uracil + alpha-D-ribose 1-phosphate [Shewanella oneidensis, Shewanella oneidensis MR-1 / ATCC 700550]
KM: 0.23 mM for uridine (wild type enzyme, at pH 7.4 and 37°C) [Shewanella oneidensis]; 0.24 mM for uridine (mutant enzyme C212S, at pH 7.4 and 37°C) [Shewanella oneidensis]; 5.1 mM for phosphate (wild type enzyme, at pH 7.4 and 37°C) [Shewanella oneidensis]; 16.1 mM for phosphate (mutant enzyme C212S, at pH 7.4 and 37°C) [Shewanella oneidensis]
Variants: C212S (the mutation accounts for the lower affinity of the mutant for inorganic phosphate, while the affinity for uridine remains unchanged) [Shewanella oneidensis]
Subunits: homohexamer [Shewanella oneidensis]
Crystal structure: mutant enzyme C212S, hanging drop vapor diffusion method, using 0.2 M ammonium sulfate, 0.1 M Tris pH 8.5, and 25% (w/v) PEG 3350 [Shewanella oneidensis]
Cloning: mutant C212S is expressed in Escherichia coli JM110 cells [Shewanella oneidensis]

Prokofev, I.I.; Lashkov, A.A.; Gabdulkhakov, A.G.; Dontsova, M.V.; Seregina, T.A.; Mironov, A.S.; Betzel, C.; Mikhailov, A.M. Crystallization and preliminary X-ray study of Vibrio cholerae uridine phosphorylase in complex with 6-methyluracil (2014), Acta Crystallogr. Sect. F, 70, 60-63.
Organisms: Vibrio cholerae
Protein: udp (Q9K4U1)
Natural substrates and products: uridine + phosphate -> uracil + alpha-D-ribose 1-phosphate
Substrates and products: 6-methyluridine + phosphate -> 6-methyluracil + alpha-D-ribose 1-phosphate
Subunits: homohexamer (6 * 27500, calculated from amino acid sequence)
Molecular weight: 27500 Da (6 * 27500, calculated from amino acid sequence)
Crystal structure: in complex with 6-methyluracil, hanging drop vapor diffusion method, using 15% (w/v) PEG 4000, 0.1 M MgCl2, 0.1 M Tris-HCl pH 8.5
Cloning: expressed in Escherichia coli strain AM201
Purification: ammonium sulfate precipitation, butyl Sepharose column chromatography, and Q Sepharose column chromatography
Names used: UPH

da Silva Neto, A.M.; Torini de Souza, J.R.; Romanello, L.; Cassago, A.; Serrao, V.H.; DeMarco, R.; Brandao-Neto, J.; Garratt, R.C.; Pereira, H.D. Analysis of two Schistosoma mansoni uridine phosphorylases isoforms suggests the emergence of a protein with a non-canonical function (2016), Biochimie, 125, 12-22.
Organisms: Schistosoma mansoni
Protein: UPPB (G4VGH9)
Natural substrates and products: uridine + phosphate -> uracil + alpha-D-ribose 1-phosphate
Substrates and products: thymidine + phosphate -> thymine + 2-deoxy-alpha-D-ribose 1-phosphate
KM: 0.031 mM for uridine (pH and temperature not specified in the publication); 0.0489 mM for thymidine (pH and temperature not specified in the publication)
kcat: 0.41 s-1 for thymidine (pH and temperature not specified in the publication); 35.9 s-1 for uridine (pH and temperature not specified in the publication)
kcat/KM: 8.38 mM-1 s-1 for thymidine (pH and temperature not specified in the publication); 1158 mM-1 s-1 for uridine (pH and temperature not specified in the publication)
Crystal structure: free isoform UPa and in complex with thymidine, uracil, thymine or 5-fluorouracil, sitting drop vapor diffusion method, using 100 mM trisodium citrate pH5.6, 16% (w/v) PEG4000 and 17.5% (v/v) isopropanol or 100 mM bis-Tris pH 5.5, 25% (w/v) PEG3350 and 200 mM ammonium sulfate
Cloning: expressed in Escherichia coli BL21 Codon Plus cells
Purification: Co-NTA agarose column chromatography
Names used: uPA (isoform); UPb (inactive isoform)

Lashkov, A.; Sotnichenko, S.; Mikhailov, A. In silico analysis of the three-dimensional structures of the homodimer of uridine phosphorylase from Yersinia pseudotuberculosis in the ligand-free state and in a complex with 5-fluorouracil (2013), Crystallogr. Rep., 58, 280-286.
Organisms: Yersinia pseudotuberculosis
Natural substrates and products: uridine + phosphate -> uracil + alpha-D-ribose 1-phosphate
Subunits: homodimer (2 * 27500, calculated from amino acid sequence)
Molecular weight: 27500 Da (2 * 27500, calculated from amino acid sequence)
Names used: UPH

Balaev, V.; Lashkov, A.; Gabdulkhakov, A.; Dontsova, M.; Mironov, A.; Betzel, C.; Mikhailov, A. Three-dimensional structures of unligated uridine phosphorylase from Yersinia pseudotuberculosis at 1.4 Å resolution and its complex with an antibacterial drug (2015), Crystallogr. Rep., 60, 525-531.
Organisms: Yersinia pseudotuberculosis
Protein: udp (Q7AZX0)
Natural substrates and products: uridine + phosphate -> uracil + alpha-D-ribose 1-phosphate
Inhibitors (-): 2,2'-anhydrouridine (competitive inhibitor)
Crystal structure: sitting drop vapor diffusion method, using 1 M Tris, 5% (w/v) polyglutamic acid, 20% (w/v) PEG 2000, pH 7.8
Purification: butyl Sepharose column chromatography and Q-Sepharose column chromatography
Names used: UPH

Mordkovich, N.; Safonova, T.; Manuvera, V.; Veiko, V.; Polyakov, K.; Alekseev, K.; Mikhailov, S.; Popov, V. Physicochemical characterization of uridine phosphorylase from Shewanella oneidensis MR-1 (2013), Dokl. Biochem. Biophys., 451, 187-189.
Organisms: Shewanella oneidensis, Shewanella oneidensis MR-1 / ATCC 700550
Protein: C7EWM3 [Shewanella oneidensis, Shewanella oneidensis MR-1 / ATCC 700550]
Natural substrates and products: uridine + phosphate -> uracil + alpha-D-ribose 1-phosphate [Shewanella oneidensis, Shewanella oneidensis MR-1 / ATCC 700550]
Substrates and products: 2'-deoxyuridine + phosphate -> uracil + 2-deoxy-D-ribose 1-phosphate [Shewanella oneidensis, Shewanella oneidensis MR-1 / ATCC 700550]; 5-methyluridine + phosphate -> 5-methyluracil + alpha-D-ribose 1-phosphate [Shewanella oneidensis, Shewanella oneidensis MR-1 / ATCC 700550]; thymidine + phosphate -> thymine + 2-deoxy-alpha-D-ribose 1-phosphate [Shewanella oneidensis, Shewanella oneidensis MR-1 / ATCC 700550]
KM: 0.065 mM for 5-methyluridine (in 50 mM potassium phosphate buffer, pH 7.5, 25°C) [Shewanella oneidensis]; 0.082 mM for uridine (in 50 mM potassium phosphate buffer, pH 7.5, 25°C) [Shewanella oneidensis]; 0.121 mM for 2'-deoxyuridine (in 50 mM potassium phosphate buffer, pH 7.5, 25°C) [Shewanella oneidensis]; 0.215 mM for thymidine (in 50 mM potassium phosphate buffer, pH 7.5, 25°C) [Shewanella oneidensis]
Subunits: homohexamer (6 * 27000, SDS-PAGE) [Shewanella oneidensis]
Molecular weight: 27000 Da (6 * 27000, SDS-PAGE) [Shewanella oneidensis]
pH optimum: 7.4 [Shewanella oneidensis]
Temperature optimum: 55 °C [Shewanella oneidensis]
Crystal structure: in complex with uridine, hanging drop vapor diffusion method, using [Shewanella oneidensis]

Renck, D.; Santos, A.A.; Machado, P.; Petersen, G.O.; Lopes, T.G.; Santos, D.S.; Campos, M.M.; Basso, L.A. Human uridine phosphorylase-1 inhibitors: a new approach to ameliorate 5-fluorouracil-induced intestinal mucositis (2014), Invest. New Drugs, 32, 1301-1307.
Organisms: Rattus norvegicus
Protein: Upp1 (Q499V1)
Natural substrates and products: uridine + phosphate -> uracil + alpha-D-ribose 1-phosphate
Inhibitors (-): 5-(phenylthio) acyclouridine; 5-benzylacyclourine; 6-hydroxy-4-methyl-1H-pyridin-2-one-3-carbonitrile; 6-hydroxy-5-(((2-hydroxyethyl) amino) methyl)-4-methyl-1H-pyridin-2-one-3-carbonitrile
Names used: UP1; uridine phosphorylase-1

Xiong, S.; Wang, Y.; Wang, X.; Wang, J.; Li, J.; Zhang, G.; Zhang, R.; Xie, L.; Wang, H. Enzymatic synthesis of 2-deoxyuridine by whole cell catalyst co-expressing uridine phosphorylase and thymidine phosphorylase through auto-induction system (2014), J. Biosci. Bioeng., 118, 723-727.
Organisms: Escherichia coli
Natural substrates and products: uridine + phosphate -> uracil + alpha-D-ribose 1-phosphate
Subunits: x * 27000, SDS-PAGE
Molecular weight: 27000 Da (x * 27000, SDS-PAGE)
Cloning: co-expressed with thymidine phosphorylase in Escherichia coli BL21(DE3) cells
Names used: UPase

Renck, D.; Machado, P.; Souto, A.A.; Rosado, L.A.; Erig, T.; Campos, M.M.; Farias, C.B.; Roesler, R.; Timmers, L.F.; de Souza, O.N.; Santos, D.S.; Basso, L.A. Design of novel potent inhibitors of human uridine phosphorylase-1: synthesis, inhibition studies, thermodynamics, and in vitro influence on 5-fluorouracil cytotoxicity (2013), J. Med. Chem., 56, 8892-8902.
Organisms: Homo sapiens
Protein: UPP1 (Q16831)
Natural substrates and products: uridine + phosphate -> uracil + alpha-D-ribose 1-phosphate
Inhibitors (-): 4-benzyl-6-hydroxy-2-oxo-1,2-dihydropyridine-3-carbonitrile (2% inhibition at 0.001 mM); 4-ethyl-6-hydroxy-2-oxo-1,2-dihydropyridine-3-carbonitrile (25% inhibition at 0.001 mM); 4-hydroxy-5-[[(2-hydroxyethyl)amino]methyl]-3,4-dihydropyrimidin-2(1H)-one (2% inhibition at 0.001 mM); 5-benzyl-1-(2'-hydroxyethoxymethyl)uracil (competitive inhibition with respect to uridine, noncompetitive inhibition with respect to phosphate); 5-benzyl-6-hydroxy-4-methyl-2-oxo-1,2-dihydropyridine-3-carbonitrile (43% inhibition at 0.001 mM); 5-[(diethylamino)methyl]-6-hydroxy-4-methyl-2-oxo-1,2-dihydropyridine-3-carbonitrile (25% inhibition at 0.001 mM); 5-[(dimethylamino)methyl]-6-hydroxy-4-methyl-2-oxo-1,2-dihydropyridine-3-carbonitrile (81% inhibition at 0.001 mM); 5-[[(1,3-dihydroxypropan-2-yl)amino]methyl]-6-hydroxy-4-methyl-2-oxo-1,2-dihydropyridine-3-carbonitrile (82% inhibition at 0.001 mM); 5-[[(2,3-dihydroxypropyl)amino]methyl]-6-hydroxy-4-methyl-2-oxo-1,2-dihydropyridine-3-carbonitrile (78% inhibition at 0.001 mM); 6-hydroxy-1H-pyridin-2-one (38% inhibition at 0.001 mM); 6-hydroxy-2-oxo-1,2-dihydropyridine-3-carbonitrile (67% inhibition at 0.001 mM); 6-hydroxy-2-oxo-4-(propan-2-yl)-1,2-dihydropyridine-3-carbonitrile (31% inhibition at 0.001 mM); 6-hydroxy-2-oxo-4-phenyl-1,2-dihydropyridine-3-carbonitrile (42% inhibition at 0.001 mM); 6-hydroxy-2-oxo-4-propyl-1,2-dihydropyridine-3-carbonitrile (16% inhibition at 0.001 mM); 6-hydroxy-3,4-dimethylpyridin-2(1H)-one (9.5% inhibition at 0.001 mM); 6-hydroxy-3-methylpyridin-2(1H)-one (12% inhibition at 0.001 mM); 6-hydroxy-4-methyl-2-oxo-1,2-dihydropyridine-3-carbonitrile (70% inhibition at 0.001 mM); 6-hydroxy-4-methyl-2-oxo-5-phenyl-1,2-dihydropyridine-3-carbonitrile (12% inhibition at 0.001 mM); 6-hydroxy-4-methyl-2-oxo-5-[(piperidin-1-yl)methyl]-1,2-dihydropyridine-3-carbonitrile (49% inhibition at 0.001 mM); 6-hydroxy-4-methyl-5-[(morpholin-4-yl)methyl]-2-oxo-1,2-dihydropyridine-3-carbonitrile (51% inhibition at 0.001 mM); 6-hydroxy-4-methylpyridin-2(1H)-one (16% inhibition at 0.001 mM); 6-hydroxy-4-propyl-1H-pyridin-2-one-3-carbonitrile (16% inhibition at 0.001 mM); 6-hydroxy-5-(((2-hydroxyethyl)amino)methyl)-4-methyl-1H-pyridin-2-one-3-carbonitrile (80% inhibition at 0.001 mM); potassium 5-cyano-4-methyl-6-oxo-1,6-dihydropyridin-2-olate (60% inhibition at 0.001 mM)
KM: 0.05 mM for uridine (in 100 mMn Tris buffer pH 7.4, at 37°C); 2 mM for phosphate (in 100 mMn Tris buffer pH 7.4, at 37°C)
Source tissue: colon cancer cell; SW-620 cell
Cloning: expressed in Escherichia coli Rosetta (DE3) cells
Names used: UP1; uridine phosphorylase-1

Ritt, J.; Raymond, F.; Leprohon, P.; L้gar้, D.; Corbeil, J.; Ouellette, M. Gene amplification and point mutations in pyrimidine metabolic genes in 5-fluorouracil resistant Leishmania infantum (2013), PLoS Negl. Trop. Dis., 7, e2564.
Organisms: Leishmania infantum, Leishmania infantum MHOM/MA/67/ITMAP-263
Natural substrates and products: uridine + phosphate -> uracil + alpha-D-ribose 1-phosphate [Leishmania infantum, Leishmania infantum MHOM/MA/67/ITMAP-263]
Inhibitors (-): 5-fluorouracil [Leishmania infantum]

Mordkovich, N.; Safonova, T.; Antipov, A.; Manuvera, V.; Polyakov, K.; Okorokova, N.; Veiko, V. Study of structural-functional organization of nucleoside phosphorylases of gammaproteobacteria. Special aspects of functioning of uridine phosphorylase phosphate-binding site (2018), Appl. Biochem. Microbiol., 54, 12-20 .
Organisms: Shewanella oneidensis
Protein: ppnP (Q8E927) (pyrimidine/purine nucleoside phosphorylase)
Natural substrates and products: uridine + phosphate <=> uracil + alpha-D-ribose 1-phosphate
Substrates and products: uridine + phosphate <=> uracil + alpha-D-ribose 1-phosphate
Function: structure of the active center of enzyme UDP from Shewanella oneidensis strain MR-1 (SoUDP) in complex with uridine and sulfate (code PDB 4R2W), structure-function analysis. In the SoUDP active center, uridine is in high-energy syn-conformation, and the ribose residue acquires a conformation close to planar Shewanella oneidensis
Variants: C212S site-directed mutagenesis, the replacement has no significant effect on the loop (217-227 ARs); G23A site-directed mutagenesis; L211Q site-directed mutagenesis; L211Q/C206S site-directed mutagenesis, the double mutant is characterized not only by lower values of KM for phosphate with a slight increase in KM for uridine but also by the increased specific activity compared to the wild-type enzyme; R27K site-directed mutagenesis; R45K site-directed mutagenesis; R88K site-directed mutagenesis; T91A site-directed mutagenesis, the replacement is nonsynonymous and leads to significant replacement of the side radical; T91S site-directed mutagenesis
Subunits: homohexamer; some loop regions of the polypeptide chain (88-93 and 212-219 ARs) have a pronounced fluctuation motility occupying different positions relative to the protein globule in various subunits. Moreover, the C212 residue is in vicinity of the SoUDP phosphate-binding region and is a part of the 212-219 AR fluctuation region
Temperature optimum: 37 assay at
Crystal structure: structure analysis of the active center of enzyme UDP from Shewanella oneidensis strain MR-1 in complex with uridine and sulfate (PDB ID 4R2W) Shewanella oneidensis
Cloning: recombinant expression in constructed Escherichia coli strain C600DELTAudpRecA-
Names used: pyrimidine/purine nucleoside phosphorylase UniProt; udp
KM (mM): Michaelis-Menten kinetics and Lineweaver-Burk plots
pH Optimum: 7.4 assay at

Wang, J.; Xu, S.; Lv, W.; Shi, F.; Mei, S.; Shan, A.; Xu, J.; Yang, Y. Uridine phosphorylase 1 is a novel immune-related target and predicts worse survival in brain glioma (2020), Cancer Med., 9, 5940-5947 .
Organisms: Homo sapiens
Protein: UPP1 (Q16831)
Natural substrates and products: uracil + alpha-D-ribose 1-phosphate <=> uridine + phosphate
Function: physiological function (UPP1 interacts with immune checkpoint members in glioma)
Expression: up-regulated (UPP1 is significantly upregulated in glioma, especially in glioblastoma)
Source tissue: glioblastoma cell (UPP1 is significantly upregulated in glioma, especially in glioblastoma); glioma cell (UPP1 is significantly upregulated in glioma, especially in glioblastoma)
Application: diagnostics (UPP1 may serve as a negative prognosticator in glioma, analysis of the prognostic value of UPP1 for glioma, overview. UPP1 predicts shorter survival for glioma)
Names used: UPP1; uridine phosphorylase 1

Prokofev, I.; Lashkov, A.; Gabdulkhakov, A.; Balaev, V.; Seregina, T.; Mironov, A.; Betzel, C.; Mikhailov, A. X-ray structures of uridine phosphorylase from Vibrio cholerae in complexes with uridine, thymidine, uracil, thymine, and phosphate anion substrate specificity of bacterial uridine phosphorylases (2016), Crystallogr. Rep., 61, 954-973 .
Organisms: Vibrio cholerae
Substrates and products: substrate specificity, and substrate binding structures, detailed overview; products: (not stated)
Function: the formation of a hydrogen-bond network between the 2'-hydroxy group of uridine and atoms of the active-site residues of uridine phosphorylase leads to conformational changes of the ribose moiety of uridine, resulting in an increase in the reactivity of uridine compared to thymidine. Since the binding of thymidine to residues of uridine phosphorylase causes a smaller local strain of the beta-N1-glycosidic bond in this the substrate compared to the uridine molecule, the beta-N1-glycosidic bond in thymidine is more stable and less reactive than that in uridine. The phosphate anion, which is the second substrate bound at the active site, interacts simultaneously with the residues of the beta5-strand and the beta1-strand through hydrogen bonding, thus securing the gate loop in a conformation so that the active site of the enzyme molecule becomes inaccessible for nucleoside binding. Structures of VchUPh in complexes with thymine and uracil are prepared for molecular docking of the second substrates of the reverse reaction (ribose 1-phosphate and 2-deoxyribose 1-phosphate). The phosphate-binding F site of the EF homodimer of VchUPh is formed by hydrophilic residues, four of which belong to the F subunit (Thr93/F, Gly25/F, Arg29/F, and Arg90/F), and the fifth residue (Arg47/E) belongs to the E subunit. Residues Gln165, Arg167, and Arg222 play key roles in the binding of the pyrimidine moiety of the ligand (uridine, thymidine, uracil, and thymine) to VchUPh. Residues Glu197 and Thr93, as well as His7 of the adjacent subunit, play the main role in the binding of the furanose moiety of thymidine and uridine. The uridine (URI) molecule occupies the whole nucleoside-binding site of the VchUPh molecule. The URI molecule interacts with the nucleoside-binding site in the structure of VchUPh complexed with uridine (ID PDB: 5C80) through hydrogen bonds
Subunits: homohexamer 6 * 27500, SDS-PAGE; More spatial organization of the AB homodimer of the VchUPh complex containing thymidine (THM) at the enzyme active site and a sodium ion (Na+) at the intersubunit interface. Hydrophobic residues are distributed throughout the subunit and play a key role in the formation of the structural core of the molecule. Detailed enzyme structure analysis, overview
Crystal structure: purified native enzyme uridine phosphorylase from Vibrio cholerae in complexes with uridine, thymidine, uracil, thymine, and phosphate anion, hanging drop vapor diffusion technique, mixing of 0.002 ml of 15 mg/ml protein in 20 mM Tris-HCl, pH 7.5, 20 mM NaCl, and ligand, with 0.002 ml of reservoir solution containing 0.2 M MgCl2 hexahydrate, 15% w/v PEG 4000, 0.1 M Tris-HCl, pH 8.5, and with 0.001 ml of 0.1 M thymidine solution, for the enzyme-phosphate complex, sitting drop vapour diffusion method is used mixing 0.001 ml of the same protein solution with 0.001 ml of reservoir solution containing 0.5 M sodium diphosphate, 0.1 M ammonium sulfate, and 0.5 M potassium diphosphate, pH 7.5, 1 week, 18°C, X-ray diffraction structure determiantion and analysis at 1.29-2.24 A resolution, modeling Vibrio cholerae
Purification: native enzyme by hydrophobic interaction and anion exchange chromatography, to homogeneity
Names used: VchUPh

Prokofev, I.; Lashkov, A.; Gabdulkhakov, A.; Balaev, V.; Mironov, A.; Betzel, C.; Mikhailov, A. Structural and functional analysis of pyrimidine nucleoside phosphorylases of the NP-I and NP-II families in complexes with 6-methyluracil (2018), Crystallogr. Rep., 63, 418-427.
Organisms: Vibrio cholerae
Natural substrates and products: 5-methyluridine + phosphate <=> 5-methyluracil + alpha-D-ribose 1-phosphate; thymidine + phosphate <=> thymine + 2-deoxy-alpha-D-ribose 1-phosphate; uridine + phosphate <=> uracil + alpha-D-ribose 1-phosphate
Substrates and products: 6-methyluracil + 2-deoxy-D-ribose 1-phosphate => 6-methyl-2'-deoxyuridine + phosphate (VchUPh shows selectivity toward 6-methyluracil acting as a pseudosubstrate. Repulsion between the hydrophilic hydroxyl group of the active-site residue Thr93 of VchUPh and the hydrophobic methyl group of 6-methyluracil prevents the oxygen atom O4' of the ribose moiety and the phosphate oxygen atom O3P of ribose 1-phosphate from forming hydrogen bonds with OG1_Thr93, which are essential for the enzymatic reaction. This, apparently, renders VchUPh inactive in the enzymatic synthesis of 6-methyluridine from 6-methyluracil); 6-methyluracil + alpha-D-ribose 1-phosphate => 6-methyluridine + phosphate (VchUPh shows selectivity toward 6-methyluracil acting as a pseudosubstrate. Repulsion between the hydrophilic hydroxyl group of the active-site residue Thr93 of VchUPh and the hydrophobic methyl group of 6-methyluracil prevents the oxygen atom O4' of the ribose moiety and the phosphate oxygen atom O3P of ribose 1-phosphate from forming hydrogen bonds with OG1_Thr93, which are essential for the enzymatic reaction. This, apparently, renders VchUPh inactive in the enzymatic synthesis of 6-methyluridine from 6-methyluracil)
Inhibitors (-): 6-Methyluracil (acts as a pseudosubstrate, molecular docking into the active site, molecular-dynamics simulations of the complex. Repulsion between the hydrophilic hydroxyl group of the active-site residue Thr93 of VchUPh and the hydrophobic methyl group of 6-methyluracil prevents the oxygen atom O4' of the ribose moiety and the phosphate oxygen atom O3P of ribose 1-phosphate from forming hydrogen bonds with OG1_Thr93, which are essential for the enzymatic reaction. This, apparently, renders VchUPh inactive in the enzymatic synthesis of 6-methyluridine from 6-methyluracil)
Function: evolution (the enzyme belongs to the NP-I family of uridine phosphorylases); bacterial thymidine phosphorylases of the NP-II family cannot bind 6-methyluracil in a proper conformation required for the catalysis because of a close contact between the 6-methyl group and Phe210. Structure-function analysis, overview; physiological function (uridine phosphorylase (UPh) is the enzyme that catalyzes the synthesis of thymidine or 5-methyluridine from thymine, as well as their phosphorolysis)
Variants: Thr93 is the residue, the modification of which will allow VchUPh to catalyze the biotechnologically important synthesis of 6-methyluridine from 6-methyluracil
Subunits: homohexamer (6 * 27500, recombinant enzyme, SDS-PAGE, the quaternary structure of the VchUPh complex is a toroidal homohexamer composed of three homodimers (AB, CD, and EF), structure analysis, overview); the VchUPh monomer consists of eight beta-strands (28% residues) and eight alpha-helices (32% residues). The arrangement of the secondary-structure elements of the subunits is characterized by a Rossmann fold with a three-layer alphabetaalpha sandwich architecture. The beta-stands form three different beta-sheets: the antiparallel sheet comprising beta2-, beta3-, and beta4-strands, the parallel sheet consisting of beta1-, beta5-, and beta8-strands, and the parallel sheet composed of beta6- and beta7-strands
Crystal structure: purified recombinant enzyme in complex with 6-methyluracil, mixing of 0.0015 ml of 15 mg/ml protein in Tris-HCl buffer with 0.0015 ml of reservoir solution containing 0.2 M ?gCl2 hexahydrate, 15% w/v PEG 4000, and 0.1 M Tris-HCl, pH 8.5, as well as with 0.001 ml of 6-methyluracil solution, 1 week, X-ray diffraction structure determination and analysis at 1.17 A resolution
Cloning: gene udp, recombinant expression in Escherichia coli
Purification: recombinant enzyme from Escherichia coli by ion-exchange chromatography on butyl sepharose resin in the first stage and a Q-sepharose resin in the second, to homogeneity and 96% purity
Names used: udp; UPH; uridine phosphorylase; VchUPh